NOX1
Type: protein
Organism: Homo sapiens
Identifier: Q9Y5S8
Protein name: NADPH oxidase 1

Targets:
NOX1 up-regulates ROS (stimulus). PMID 17237347
NOX1 up-regulates the quantity of superoxide (small molecule) by chemical modification. PMID 17237347